Reaction: Premithramycinone (MNXM1370634) [side 1] + H(+) (MNXM1) [side 2] + ADP (MNXM40333) [side 2] + phosphate (MNXM9) [side 2] = Premithramycinone (MNXM1370634) [side 2] + ATP (MNXM3) [side 2] + H2O (WATER) [side 2]
Mass and charge balanced. Transport between compartments.
Compounds:
- Premithramycinone (MNXM1370634; seedM:cpd09136), C21H17O9, charge -1, SMILES CO[C@@H]1C(=O)C(C(C)=O)=C([O-])[C@@]2(O)C(=O)C3=C(C=C4C=C(O)C=C(O)C4=C3O)C[C@@H]12
- H(+) (MNXM1; mnx:PROTON), H, charge 1, SMILES [H+]
- ADP (MNXM40333; chebi:456216), C10H12N5O10P2, charge -3, SMILES NC1=NC=NC2=C1N=CN2[C@@H]1O[C@H](COP(=O)([O-])OP(=O)([O-])[O-])[C@@H](O)[C@H]1O
- phosphate (MNXM9; chebi:43474), HO4P, charge -2, SMILES [H]OP(=O)([O-])[O-]
- ATP (MNXM3; chebi:30616), C10H12N5O13P3, charge -4, SMILES NC1=NC=NC2=C1N=CN2[C@@H]1O[C@H](COP(=O)([O-])OP(=O)([O-])OP(=O)([O-])[O-])[C@@H](O)[C@H]1O
- H2O (WATER; mnx:WATER), H2O, charge 0, SMILES [H]O[H]

The same reaction in each source database:
- ModelSEED: H2O [inside] + ATP [inside] + Premithramycinone [inside] = ADP [inside] + Phosphate [inside] + H+ [inside] + Premithramycinone [outside]

Names: xenobiotic-transporting ATPase; 3.6.3.44-RXN.ce.metaexp.CPD-13965_CPD-13965; ATP phosphohydrolase (steroid-exporting); ATP phosphohydrolase (xenobiotic-exporting); MDR protein; P-glycoprotein; PDR protein; multidrug-resistance protein; pleiotropic-drug-resistance protein; steroid-transporting ATPase
EC numbers: 3.6.3.44 (Transferred entry: 7.6.2.2)
Source identifiers: ModelSEED rxn18787
MetaNetX MNXR175089
